Pathway figure: P38 mitogen-activated protein kinase (MAPK) signaling cascade in T cells
Paper: The p38 mitogen-activated protein kinase signaling cascade in CD4 T cells. Francis Dodeller, et al. Arthritis Res Ther. 2006;8(2):205-205. PMC1526596, F1
Automatic matches of the figure's words to Homo sapiens gene names (unchecked): CD28, GADD45B, GADD45A, ZAP70

Caption: The p38 mitogen-activated protein kinase (MAPK) signaling cascade in T cells. Activation of p38 MAPK requires dual phosphorylation at Thr180 (T180) and Tyr182 (Y182) and can be mediated by two different pathways in T cells. The classical pathway is formed by a conserved MAPK module and is activated by the T cell receptor (TCR), CD28, or the IL-12/IL-18 receptors through growth arrest and DNA damage-inducible genes (GADD)45α or GADD45β. The alternative pathway is activated by the TCR and induces the phosphorylation of p38 MAPK at Tyr323 (Y323) and subsequent autophosphorylation of p38 MAPK at Thr180 and Tyr182 that can be blocked by GADD45α. MKK, MAPK kinase; ζ2, zeta chain homodimer.
